One subsystem of iEC1368_DH5a, a genome-scale metabolic model of Escherichia coli DH5[alpha]: 12 reactions and 15 genes.
The model file names no subsystems; reactions are grouped by the subsystem or pathway that their identifiers have in BiGG, VMH, KEGG or MetaCyc, so a group may be only a fragment of its pathway.

reaction | equation | compartment | EC | gene rule | PMID
Glucose 6-phosphate dehydrogenase | D-Glucose 6-phosphate + Nicotinamide adenine dinucleotide phosphate <=> 6-phospho-D-glucono-1,5-lactone + H+ + Nicotinamide adenine dinucleotide phosphate - reduced | cytosol | 1.1.1.363, 1.1.1.49 | Zwf [locus_1987] | -
6-phosphogluconolactonase | 6-phospho-D-glucono-1,5-lactone + H2O => 6-Phospho-D-gluconate + H+ | cytosol | 3.1.1.31 | Pgl [locus_58] | -
6-phosphogluconate dehydratase | 6-Phospho-D-gluconate => 2-Dehydro-3-deoxy-D-gluconate 6-phosphate + H2O | cytosol | 4.2.1.12 | Edd [locus_1986] | -
2-dehydro-3-deoxy-phosphogluconate aldolase | 2-Dehydro-3-deoxy-D-gluconate 6-phosphate => Glyceraldehyde 3-phosphate + Pyruvate | cytosol | 4.1.2.14, 4.1.2.55 | Eda [locus_1985] | -
Transaldolase | Glyceraldehyde 3-phosphate + Sedoheptulose 7-phosphate <=> D-Erythrose 4-phosphate + D-Fructose 6-phosphate | cytosol | 2.2.1.2 | TalA [locus_1372] or TalB [locus_2384] | -
Sedoheptulose 1,7-bisphosphate D-glyceraldehyde-3-phosphate-lyase | Sedoheptulose 1,7-bisphosphate <=> Dihydroxyacetone phosphate + D-Erythrose 4-phosphate | cytosol | 4.1.2.13 | FbaA [locus_2187] | -
Transketolase | D-Erythrose 4-phosphate + D-Xylulose 5-phosphate <=> D-Fructose 6-phosphate + Glyceraldehyde 3-phosphate | cytosol | 2.2.1.1 | TktA [locus_2196] or TktB [locus_1371] | -
Transketolase | Alpha-D-Ribose 5-phosphate + D-Xylulose 5-phosphate <=> Glyceraldehyde 3-phosphate + Sedoheptulose 7-phosphate | cytosol | 2.2.1.1 | TktA [locus_2196] or TktB [locus_1371] | -
Phosphofructokinase (s7p) | ATP + Sedoheptulose 7-phosphate => ADP + H+ + Sedoheptulose 1,7-bisphosphate | cytosol | 2.7.1.11 | PfkA [locus_2863] | -
Phosphogluconate dehydrogenase | 6-Phospho-D-gluconate + Nicotinamide adenine dinucleotide phosphate => CO2 + Nicotinamide adenine dinucleotide phosphate - reduced + D-Ribulose 5-phosphate | cytosol | 1.1.1.44, 1.1.1.351 | Gnd [locus_4116] | -
Ribulose 5-phosphate 3-epimerase | D-Ribulose 5-phosphate <=> D-Xylulose 5-phosphate | cytosol | 5.1.3.1 | SgcE [locus_4025] or Rpe [locus_2656] | -
Ribose-5-phosphate isomerase | Alpha-D-Ribose 5-phosphate <=> D-Ribulose 5-phosphate | cytosol | 5.3.1.6 | RpiA [locus_2176] or RpiB [locus_1118] | -

Subsystem: Pentose phosphate pathway